Arginine biosynthesis in Acetobacter pomorum
Subsystem of Ankrah2021 - Genome scale metabolic model of Drosophila gut microbe Acetobacter pomorum (BioModels MODEL2002040003), a genome-scale metabolic model of Acetobacter pomorum. It holds 15 reactions and 30 genes.

1. Glutamate-5-semialdehyde dehydrogenase (G5SD), EC 1.2.1.41
   L-Glutamate 5-phosphate + H+ + NADPH => L-Glutamate 5-semialdehyde + NADP+ + Phosphate  (cytoplasm)
   Genes: ApDm4_1557

2. Carbamoyl-phosphate synthase (glutamine-hydrolysing) (CBPS), EC 6.3.5.5
   2 ATP + L-Glutamine + H2O + Bicarbonate => 2 ADP + Carbamoyl phosphate + L-Glutamate + 2 H+ + Phosphate  (cytoplasm)
   Genes: ApDm4_0847 and ApDm4_0846

3. Ornithine carbamoyltransferase (OCBT), EC 2.1.3.3
   Carbamoyl phosphate + Ornithine <=> L-Citrulline + H+ + Phosphate  (cytoplasm)
   Genes: ApDm4_2587

4. Argininosuccinate synthase (ARGSS), EC 6.3.4.5
   L-Aspartate + ATP + L-Citrulline => AMP + N(omega)-(L-Arginino)succinate + H+ + Diphosphate  (cytoplasm)
   Genes: ApDm4_0262

5. Argininosuccinate lyase (ARGSL), EC 4.3.2.1
   N(omega)-(L-Arginino)succinate <=> L-Arginine + Fumarate  (cytoplasm)
   Genes: ApDm4_0977

6. Arginase (ARGN), EC 3.5.3.1
   L-Arginine + H2O => Ornithine + Urea  (cytoplasm)
   Genes: ApDm4_1841

7. Ornithine transacetylase (ORNTAC), EC 2.3.1.35
   N2-Acetyl-L-ornithine + L-Glutamate <=> N-Acetyl-L-glutamate + Ornithine  (cytoplasm)
   Genes: ApDm4_1945

8. Acetylglutamate kinase (ACGK), EC 2.7.2.8
   N-Acetyl-L-glutamate + ATP => N-Acetyl-L-glutamyl 5-phosphate + ADP  (cytoplasm)
   Genes: ApDm4_2650

9. N-acetyl-g-glutamyl-phosphate reductase (AGPR), EC 1.2.1.38
   N-Acetyl-L-glutamyl 5-phosphate + H+ + NADPH <=> N-Acetyl-L-glutamate 5-semialdehyde + NADP+ + Phosphate  (cytoplasm)
   Genes: ApDm4_0488

10. Acetylornithine transaminase (ACOTA), EC 2.6.1.11
   N-Acetyl-L-glutamate 5-semialdehyde + L-Glutamate <=> N2-Acetyl-L-ornithine + 2-Oxoglutarate  (cytoplasm)
   Genes: ApDm4_2586

11. L erythro 4 Hydroxyglutamate2 oxoglutarate aminotransferase (EHGLAT), EC 2.6.1.23
   2-Oxoglutarate + L-erythro-4-Hydroxyglutamate <=> 4-Hydroxy-2-oxoglutarate + L-Glutamate  (cytoplasm)
   Genes: ApDm4_2154 or ApDm4_1058 or ApDm4_1057 or ApDm4_2695 or ApDm4_2198

12. N-acetylglutamate synthase (ACGS), EC 2.3.1.1
   Acetyl-CoA + L-Glutamate => N-Acetyl-L-glutamate + CoA + H+  (cytoplasm)
   Genes: ApDm4_1945

13. URC, EC 6.3.4.6
   ATP + Bicarbonate + Urea => ADP + Allophanate + H+ + Phosphate  (cytoplasm)
   Genes: ApDm4_2095 and ApDm4_2096 and ApDm4_2097 and ApDm4_2099 and ApDm4_2100 and ApDm4_2101

14. Allophanate hydrolase (ALPHNH), EC 3.5.1.54
   Allophanate + H2O + 3 H+ => 2 CO2 + 2 Ammonium  (cytoplasm)
   Genes: ApDm4_2094

15. Urease (UREA), EC 3.5.1.5
   H2O + 2 H+ + Urea => CO2 + 2 Ammonium  (cytoplasm)
   Genes: (ApDm4_1824 and ApDm4_1825 and ApDm4_1823) or (ApDm4_1822 and ApDm4_1827 and ApDm4_1826 and ApDm4_1828)

Genes: ApDm4_2154, ApDm4_1058, ApDm4_1057, ApDm4_2695, ApDm4_2198, ApDm4_1945, ApDm4_2650, ApDm4_0488, ApDm4_1557, ApDm4_2586, ApDm4_0847, ApDm4_0846, ApDm4_2587, ApDm4_0262, ApDm4_0977, ApDm4_2095, ApDm4_2096, ApDm4_2097, ApDm4_2099, ApDm4_2100, ApDm4_2101, ApDm4_2094, ApDm4_1841, ApDm4_1824, ApDm4_1825, ApDm4_1823, ApDm4_1822, ApDm4_1827, ApDm4_1826, ApDm4_1828